Pathway figure: Our strategy to increase seed oil accumulation by overexpressing the plastidial pyruvate transporter BASS2 under the control of a seed-specific promoter in developing A
Paper: Seed-Specific Overexpression of the Pyruvate Transporter BASS2 Increases Oil Content in Arabidopsis Seeds. Eun-Jung Lee, et al. Front Plant Sci. 2017;8:194. PMC5316546, Figure 1
Text mining of the figure suggests these Homo sapiens genes: GPT, ACY1, FAS, PC, ABCA9

Caption: Our strategy to increase seed oil accumulation by overexpressing the plastidial pyruvate transporter BASS2 under the control of a seed-specific promoter in developing A. thaliana seeds. A simplified diagram depicting the oil metabolism pathway in developing A. thaliana seeds. During seed development, sucrose imported from maternal tissues is converted to G6P. Then, G6P is metabolized to PEP. In the cytosol, PEP is either converted to pyruvate or enters a plastid via PPT. In plastids, pyruvate is used as a substrate for fatty acid biosynthesis, and the resulting fatty acids are channeled into the TAG biosynthesis pathway in the ER. Cytosolic pyruvate is used for many metabolic pathways, such as protein biosynthesis and the TCA cycle. By increasing pyruvate flux into plastids by the seed-specific overexpression of the pyruvate transporter BASS2, we expected to increase fatty acid biosynthesis in the plastids and finally enhance TAG biosynthesis in developing Arabidopsis seeds. This figure was modified from van Erp et al. () Plant Physiology. Ovals indicate transporters responsible for each transport process: GPT, Glucose-6-phosphate translocator (green); PPT, phosphoenolpyruvate/phosphate translocator (green); BASS2, bile-acid sodium symporter 2 (red); ABCA9; ATP-binding cassette A subfamily member 9 (blue). Other abbreviations are: Suc, sucrose; G3P, Glucose-3-phosphate; G6P, Glucose-6-phosphate; PEP, phosphoenolpyruvate; PKc, cytosolic pyruvate kinase; PKp, plastidic pyruvate kinase; Pyr, pyruvate; FAS, fatty acid synthase complex; MEP, methylerythritol phosphate; PC, phosphatidylcholine; DAG, diacylglycerol; TAG, triacylglycerol; Acyl-CoA, acyl-Coenzyme A; Acetyl-CoA, acetyl-Coenzyme A; TCA, tricarboxylic acid. Black lines indicate pathways active in the cell during seed maturation. Red indicates the flux of newly incorporated pyruvate by pyruvate transporter (BASS2) in transgenic lines.
